3-Oxohexanoate (cpd01435) in ModelSEED biochemistry

formula C6H9O3, charge -1, mass 129.0; SMILES CCCC(=O)CC(=O)[O-]; InChIKey BDCLDNALSPBWPQ-UHFFFAOYSA-M

Synonyms: 3-Oxohexanoic acid; 3-ketohexanoate

KEGG C02122; MetaCyc CPD-7706

Formed in:
- H2O + N-(3-Oxohexanoyl)homoserine lactone <=> 3-Oxohexanoate + 2-Aminobutan-4-olide (rxn20825, EC 3.5.1.97)
- H2O + N-(3-Oxohexanoyl)homoserine lactone <=> 3-Oxohexanoate + L-Homoserine lactone (rxn41802, EC 3.5.1.97)